Peptidoglycan biosynthesis in Geobacillus sp. (strain WCH70)

Class: Cell wall biogenesis

Member: Phospho-N-acetylmuramoyl-pentapeptide-transferase, gene mraY (GWCH70_1018), UniProt C5D8M1, EC 2.7.8.13
  UDP-N-acetyl-alpha-D-muramoyl-L-alanyl-gamma-D-glutamyl-meso-2,6-diaminopimeloyl-D-alanyl-D-alanine + di-trans,octa-cis-undecaprenyl phosphate = di-trans,octa-cis-undecaprenyl diphospho-N-acetyl-alpha-D-muramoyl-L-alanyl-D-glutamyl-meso-2,6-diaminopimeloyl-D-alanyl-D-alanine + UMP [RHEA:28386]
  Cofactors: Mg(2+)
  Location: Cell membrane; Multi-pass membrane protein
  Evidence for the pathway: by sequence model
Member: UDP-N-acetylmuramate--L-alanine ligase, gene murC (GWCH70_2738), UniProt C5D6B2, EC 6.3.2.8
  UDP-N-acetyl-alpha-D-muramate + L-alanine + ATP = UDP-N-acetyl-alpha-D-muramoyl-L-alanine + ADP + phosphate + H(+) [RHEA:23372]
  Location: Cytoplasm
  Function: Cell wall formation.
  Evidence for the pathway: by sequence model
Member: UDP-N-acetylmuramoylalanine--D-glutamate ligase, gene murD (GWCH70_1019), UniProt C5D8M2, EC 6.3.2.9
  UDP-N-acetyl-alpha-D-muramoyl-L-alanine + D-glutamate + ATP = UDP-N-acetyl-alpha-D-muramoyl-L-alanyl-D-glutamate + ADP + phosphate + H(+) [RHEA:16429]
  Location: Cytoplasm
  Evidence for the pathway: by sequence model
Member: UDP-N-acetylglucosamine--N-acetylmuramyl-(pentapeptide) pyrophosphoryl-undecaprenol N-acetylglucosamine transferase, gene murG (GWCH70_0199), UniProt C5D4C2, EC 2.4.1.227
  di-trans,octa-cis-undecaprenyl diphospho-N-acetyl-alpha-D-muramoyl-L-alanyl-D-glutamyl-meso-2,6-diaminopimeloyl-D-alanyl-D-alanine + UDP-N-acetyl-alpha-D-glucosamine = di-trans,octa-cis-undecaprenyl diphospho-[N-acetyl-alpha-D-glucosaminyl-(1->4)]-N-acetyl-alpha-D-muramoyl-L-alanyl-D-glutamyl-meso-2,6-diaminopimeloyl-D-alanyl-D-alanine + UDP + H(+) [RHEA:31227]
  Location: Cell membrane; Peripheral membrane protein; Cytoplasmic side
  Evidence for the pathway: by sequence model
Member: Glutamate racemase, gene murI (GWCH70_2602), UniProt C5D5M9, EC 5.1.1.3
  L-glutamate = D-glutamate [RHEA:12813]
  Function: Provides the (R)-glutamate required for cell wall biosynthesis.
  Evidence for the pathway: by sequence model
